Relations of Homo sapiens SMIM24 in Comparative Toxicogenomics Database, through Pathway Commons
Pathway Commons computed the links between genes from records about chemicals. Many just mean that two genes share a chemical or a treatment in the cited papers.

SMIM24 has its expression controlled by NOG [PMID 27188386].
SMIM24 is affected by O-methyleugenol [PMID 32234424]; Resveratrol [PMID 23557933]; aristolochic acid A [PMID 33212167]; benzo[a]pyrene [PMID 27901495, 32234424]; bis(2-ethylhexyl) phthalate [PMID 31163220]; bisphenol A [PMID 30903817]; butanal [PMID 26079696]; carbamazepine [PMID 25979313]; cyclosporin A [PMID 21632981, 25562108, 27989131]; dorsomorphin [PMID 27188386]; entinostat [PMID 26272509, 27188386]; leflunomide [PMID 28988120]; methylisothiazolinone [PMID 31629900]; propanal [PMID 26079696]; quercetin [PMID 21632981]; silicon dioxide [PMID 25895662]; urethane [PMID 28818685]; valproic acid [PMID 25979313, 29154799]; zoledronic acid [PMID 24714768].